Organism: Homo sapiens

Regulation collected from pathway and interaction resources:
FOXP3 (Forkhead box protein P3) regulates transcription of [this gene product] [HTRIdb; PMID 20554955]

Intercellular roles and location: ecm, plasma membrane, receptor

Target: TRAV14DV4
Identifier: A0A0A6YYC5
Protein name: T cell receptor alpha variable 14/delta variable 4